CellML model, repository Chicken-Bones/qutemu: Maleckar2008

Publication: PMID 19186188

This CellML model is known to run in PCEnv and COR to recreate the published results. The units have been checked and are consistent.

Component membrane
  values: V = -77.102 millivolt, R = 8314 millijoule per mole kelvin, T = 306.15 kelvin, F = 96487 coulomb per mole, Cm = 0.05 nanoF, stim_offset = 0.1 second, stim_period = 0.5 second, stim_duration = 0.001 second, stim_amplitude = -310 picoA
  past = floor(time / stim_period) * stim_period
  i_Stim = {stim_amplitude if time - past >= stim_offset and time - past <= stim_offset + stim_duration; otherwise 0}
  I = i_Na + i_Ca_L + i_t + i_Kur + i_K1 + i_Kr + i_Ks + i_B_Na + i_B_Ca + i_NaK + i_CaP + i_NaCa + i_KACh + i_Stim
  d(V)/dtime = (-I) / Cm
  Q_tot = 0.05 * V
Component sodium_current
  values: P_Na = 0.0017 nanolitre per second, ScaleFactorGna = 1
  i_Na = ScaleFactorGna * P_Na * m * m * m * (0.9 * h1 + 0.1 * h2) * Na_c * V * F * F / (R * T) * (exp((V - E_Na) * F / (R * T)) - 1) / (exp(V * F / (R * T)) - 1)
  E_Na = R * T / F * ln(Na_c / Na_i)
Component sodium_current_m_gate
  values: m = 0.00226494
  d(m)/dtime = (m_infinity - m) / tau_m
  m_factor = (V + 25.57) / 28.8
  m_infinity = 1 / (1 + exp((V + 27.12) / (-8.21)))
  tau_m = 4.2e-05 * exp((-m_factor) * m_factor) + 2.4e-05
Component sodium_current_h1_gate
  values: h1 = 0.927398
  d(h1)/dtime = (h_infinity - h1) / tau_h1
  h_infinity = 1 / (1 + exp((V + 63.6) / 5.3))
  h_factor = 1 / (1 + exp((V + 35.1) / 3.2))
  tau_h1 = 0.03 * h_factor + 0.0003
Component sodium_current_h2_gate
  values: h2 = 0.926642
  d(h2)/dtime = (h_infinity - h2) / tau_h2
  tau_h2 = 0.12 * h_factor + 0.003
Component L_type_Ca_channel
  values: g_Ca_L = 1.6661 nanoS, ScaleFactorGCaL = 1, E_Ca_app = 60 millivolt, k_Ca = 0.025 millimolar
  i_Ca_L = ScaleFactorGCaL * g_Ca_L * d_L * (f_Ca * f_L1 + (1 - f_Ca) * f_L2) * (V - E_Ca_app)
  f_Ca = Ca_d / (Ca_d + k_Ca)
Component L_type_Ca_channel_d_L_gate
  values: d_L = 7.95493e-06
  d(d_L)/dtime = (d_L_infinity - d_L) / tau_d_L
  d_L_infinity = 1 / (1 + exp((V + 9) / (-5.8)))
  d_L_factor = (V + 35) / 30
  tau_d_L = 0.0027 * exp((-d_L_factor) * d_L_factor) + 0.002
Component L_type_Ca_channel_f_L1_gate
  values: f_L1 = 0.999089
  d(f_L1)/dtime = (f_L_infinity - f_L1) / tau_f_L1
  f_L_infinity = 1 / (1 + exp((V + 27.4) / 7.1))
  f_L_factor = V + 40
  tau_f_L1 = 0.161 * exp((-f_L_factor) * f_L_factor / 14.4 / 14.4) + 0.01
Component L_type_Ca_channel_f_L2_gate
  values: f_L2 = 0.999088
  d(f_L2)/dtime = (f_L_infinity - f_L2) / tau_f_L2
  tau_f_L2 = 1.3323 * exp((-f_L_factor) * f_L_factor / 14.2 / 14.2) + 0.0626
Component Ca_independent_transient_outward_K_current
  values: g_t = 7.9066 nanoS, ScaleFactorIto = 1
  i_t = ScaleFactorIto * g_t * r * s * (V - E_K)
  E_K = R * T / F * ln(K_c / K_i)
Component Ca_independent_transient_outward_K_current_r_gate
  values: r = 0.000824279
  d(r)/dtime = (r_infinity - r) / tau_r
  r_infinity = 1 / (1 + exp((V - 1) / (-11)))
  tau_r = 0.0035 * exp((-V) * V / 30 / 30) + 0.0015
Component Ca_independent_transient_outward_K_current_s_gate
  values: s = 0.96018
  d(s)/dtime = (s_infinity - s) / tau_s
  s_infinity = 1 / (1 + exp((V + 40.5) / 11.5))
  s_factor = (V + 52.45) / 15.8827
  tau_s = 0.025635 * exp((-s_factor) * s_factor) + 0.01414
Component ultra_rapid_K_current
  values: g_kur = 1.7047 nanoS, ScaleFactorGKur = 1
  i_Kur = ScaleFactorGKur * g_kur * a_ur * i_ur * (V - E_K)
Component ultra_rapid_K_current_aur_gate
  values: a_ur = 0.000256624
  d(a_ur)/dtime = (a_ur_infinity - a_ur) / tau_a_ur
  a_ur_infinity = 1 / (1 + exp((-(V + 6)) / 8.6))
  tau_a_ur = 0.009 / (1 + exp((V + 5) / 12)) + 0.0005
Component ultra_rapid_K_current_iur_gate
  values: i_ur = 0.999026
  d(i_ur)/dtime = (i_ur_infinity - i_ur) / tau_i_ur
  i_ur_infinity = 1 / (1 + exp((V + 7.5) / 10))
  tau_i_ur = 0.59 / (1 + exp((V + 60) / 10)) + 3.05
Component inward_rectifier
  values: g_K1 = 4.5037 nanoS, ScaleFactorGK1 = 1
  i_K1 = ScaleFactorGK1 * g_K1 * (K_c / 1)^0.4457 * (V - E_K) / (1 + exp(1.5 * (V - E_K + 3.6) * F / (R * T)))
Component delayed_rectifier_K_currents
  values: g_Ks = 0.134684 nanoS, ScaleFactorGks = 1, g_Kr = 0.9922 nanoS, ScaleFactorGkr = 1
  factorAZD = (1 - 1 / (1 + exp((-(AZD - 0.6)) / 0.12))) / 0.9933
  i_Ks = ScaleFactorGks * g_Ks * n * (V - E_K)
  i_Kr = ScaleFactorGkr * g_Kr * factorAZD * pa * pip * (V - E_K)
Component delayed_rectifier_K_currents_n_gate
  values: n = 0.000490086
  d(n)/dtime = (n_infinity - n) / tau_n
  n_infinity = 1 / (1 + exp((V - 19.9) / (-12.7)))
  n_factor = (V - 20) / 20
  tau_n = 0.7 + 0.4 * exp((-n_factor) * n_factor)
Component delayed_rectifier_K_currents_pa_gate
  values: pa = 3.19858e-05, AZD = 0
  d(pa)/dtime = (p_a_infinity - pa) / tau_pa
  p_a_infinity = 1 / (1 + exp((V + 15 + 10 * AZD) / (-6)))
  pa_factor = (V + 20.1376) / 22.1996
  tau_pa = 0.03118 + 0.21718 * exp((-pa_factor) * pa_factor)
Component delayed_rectifier_K_currents_pi_gate
  pip = 1 / (1 + exp((V + 55) / 24))
Component background_currents
  values: g_B_Na = 0.060599 nanoS, g_B_Ca = 0.078681 nanoS
  i_B_Na = g_B_Na * (V - E_Na)
  i_B_Ca = g_B_Ca * (V - E_Ca)
  E_Ca = R * T / (2 * F) * ln(Ca_c / Ca_i)
Component sodium_potassium_pump
  values: K_NaK_K = 1 millimolar, i_NaK_max = 105.681 picoA, ScaleFactorGNaK = 1, pow_K_NaK_Na_15 = 36.4829 millimolar15
  pow_Na_i_15 = Na_i^1.5
  i_NaK = ScaleFactorGNaK * i_NaK_max * K_c / (K_c + K_NaK_K) * pow_Na_i_15 / (pow_Na_i_15 + pow_K_NaK_Na_15) * (V + 150) / (V + 200)
Component sarcolemmal_calcium_pump_current
  values: i_CaP_max = 4 picoA, k_CaP = 0.0002 millimolar
  i_CaP = i_CaP_max * Ca_i / (Ca_i + k_CaP)
Component Na_Ca_ion_exchanger_current
  values: ScaleFactorGNaCa = 1, K_NaCa = 0.0497 picoA per millimolar 4, d_NaCa = 0.0003 per millimolar 4, gamma_Na = 0.45
  i_NaCa = ScaleFactorGNaCa * K_NaCa * (Na_i * Na_i * Na_i * Ca_c * exp(F * V * gamma_Na / (R * T)) - Na_c * Na_c * Na_c * Ca_i * exp((gamma_Na - 1) * V * F / (R * T))) / (1 + d_NaCa * (Na_c * Na_c * Na_c * Ca_i + Na_i * Na_i * Na_i * Ca_c))
Component ACh_dependent_K_current
  values: ACh = 1e-24 millimolar
  i_KACh = 10000 / (1 + 9.13652 * 1^0.477811 / ACh^0.477811) * (0.0517 + 0.4516 / (1 + exp((V + 59.53) / 17.18))) * (V - E_K) * Cm
Component intracellular_ion_concentrations
  values: Na_i = 4.8404 millimolar, Ca_i = 2.22675e-05 millimolar, K_i = 133.351 millimolar, Ca_d = 2.30673e-05 millimolar, phi_Na_en = 0 picoA, Vol_i = 0.005884 nanolitre, Vol_d = 0.00011768 nanolitre, tau_di = 0.01 second
  d(K_i)/dtime = (-(i_t + i_Kur + i_K1 + i_Ks + i_Kr + i_KACh - 2 * i_NaK + i_Stim)) / (Vol_i * F)
  d(Na_i)/dtime = (-(i_Na + i_B_Na + 3 * i_NaCa + 3 * i_NaK + phi_Na_en)) / (Vol_i * F)
  d(Ca_i)/dtime = (-(i_B_Ca + i_CaP + i_up - (i_di + i_rel + 2 * i_NaCa))) / (2 * Vol_i * F) - 1 * J_O
  d(Ca_d)/dtime = (-(i_Ca_L + i_di)) / (2 * Vol_d * F)
  i_di = (Ca_d - Ca_i) * 2 * Vol_d * F / tau_di
Component intracellular_Ca_buffering
  values: O_C = 0.00926939, O_TC = 0.00443377, O_TMgC = 0.0735058, O_TMgMg = 0.817591, O = 1.36212, Mg_i = 2.5 millimolar
  J_O_C = 200000 * Ca_i * (1 - O_C) - 476 * O_C
  J_O_TC = 78400 * Ca_i * (1 - O_TC) - 392 * O_TC
  J_O_TMgC = 200000 * Ca_i * (1 - O_TMgC - O_TMgMg) - 6.6 * O_TMgC
  J_O_TMgMg = 2000 * Mg_i * (1 - O_TMgC - O_TMgMg) - 666 * O_TMgMg
  d(O_C)/dtime = J_O_C
  d(O_TC)/dtime = J_O_TC
  d(O_TMgC)/dtime = J_O_TMgC
  d(O_TMgMg)/dtime = J_O_TMgMg
  J_O = 0.08 * J_O_TC + 0.16 * J_O_TMgC + 0.045 * J_O_C
  d(O)/dtime = J_O
Component cleft_space_ion_concentrations
  values: Na_c = 130 millimolar, Ca_c = 1.80009 millimolar, K_c = 5.48029 millimolar, Vol_c = 0.000800224 nanolitre, tau_Na = 14.3 second, tau_K = 10 second, tau_Ca = 24.7 second, Na_b = 130 millimolar, Ca_b = 1.8 millimolar, K_b = 5.4 millimolar
  d(Ca_c)/dtime = (Ca_b - Ca_c) / tau_Ca + (i_Ca_L + i_B_Ca + i_CaP - 2 * i_NaCa) / (2 * Vol_c * F)
  d(K_c)/dtime = (K_b - K_c) / tau_K + (i_t + i_Kur + i_K1 + i_Ks + i_Kr - 2 * i_NaK) / (Vol_c * F)
  d(Na_c)/dtime = (Na_b - Na_c) / tau_Na + (i_Na + i_B_Na + 3 * i_NaCa + 3 * i_NaK + phi_Na_en) / (Vol_c * F)
Component Ca_handling_by_the_SR
  values: I_up_max = 4881.7 picoA, k_cyca = 0.0003 millimolar, k_srca = 0.5 millimolar, k_xcs = 0.4, alpha_rel = 372660 picoA per millimolar, Ca_rel = 0.232028 millimolar, Ca_up = 0.232001 millimolar, Vol_up = 0.0003969 nanolitre, Vol_rel = 4.41e-05 nanolitre, r_recov = 0.815 per second, O_Calse = 0.217793, F1 = 0.994183, F2 = 0.000136006, tau_tr = 0.01 second, k_rel_i = 0.0003 millimolar, k_rel_d = 0.003 millimolar
  r_Ca_d_term = Ca_d / (Ca_d + k_rel_d)
  r_Ca_i_term = Ca_i / (Ca_i + k_rel_i)
  r_Ca_d_factor = r_Ca_d_term * r_Ca_d_term * r_Ca_d_term * r_Ca_d_term
  r_Ca_i_factor = r_Ca_i_term * r_Ca_i_term * r_Ca_i_term * r_Ca_i_term
  r_act = 203.8 * (r_Ca_i_factor + r_Ca_d_factor)
  r_inact = 33.96 + 339.6 * r_Ca_i_factor
  d(F1)/dtime = r_recov * (1 - F1 - F2) - r_act * F1
  d(F2)/dtime = r_act * F1 - r_inact * F2
  i_rel_f2 = F2 / (F2 + 0.25)
  i_rel_factor = i_rel_f2 * i_rel_f2
  i_rel = alpha_rel * i_rel_factor * (Ca_rel - Ca_i)
  i_up = I_up_max * (Ca_i / k_cyca - k_xcs * k_xcs * Ca_up / k_srca) / ((Ca_i + k_cyca) / k_cyca + k_xcs * (Ca_up + k_srca) / k_srca)
  i_tr = (Ca_up - Ca_rel) * 2 * Vol_rel * F / tau_tr
  J_O_Calse = 480 * Ca_rel * (1 - O_Calse) - 400 * O_Calse
  d(O_Calse)/dtime = J_O_Calse
  d(Ca_up)/dtime = (i_up - i_tr) / (2 * Vol_up * F)
  d(Ca_rel)/dtime = (i_tr - i_rel) / (2 * Vol_rel * F) - 31 * J_O_Calse